Regulon: MOCO_RNA_motif regulon
Species: Mannheimia succiniciproducens MBEL55E
Database: RegPrecise 3
Biological process: Molybdopterin biosynthesis; Molybdenum homeostasis
Effector: Molybdenum
Regulator family: RF01055
Regulog: MOCO_RNA_motif - Pasteurellales
Regulator type: RNA regulatory element
Size: 4 genes in 1 operons
Method: comparative genomics reconstruction; positions are relative to the first gene's start codon

Regulated operons:
- moaA-moaC-moaD-moaE. Element: GAAATTTTATATACC... at -137 (score 74.5). Genes: moaA (MS1021): Molybdenum cofactor biosynthesis protein MoaA; moaC (MS1022): Molybdenum cofactor biosynthesis protein MoaC; moaD (MS1023): Molybdenum cofactor biosynthesis protein MoaD; moaE (MS1024): Molybdenum cofactor biosynthesis protein MoaE.
